Reaction: PMF (MNXM01) [side 1] + dCTP (MNXM360) [side 1] = PMF (MNXM01) [side 2] + dCTP (MNXM360) [side 2]
Mass and charge balanced. Transport between compartments.
Compounds:
- PMF (MNXM01; mnx:PMF), H, charge 1, SMILES [H+]
- dCTP (MNXM360; chebi:61481), C9H12N3O13P3, charge -4, SMILES NC1=NC(=O)N([C@H]2C[C@H](O)[C@@H](COP(=O)([O-])OP(=O)([O-])OP(=O)([O-])[O-])O2)C=C1

The same reaction in each source database:
- ModelSEED: H+ [outside] + dCTP [outside] = H+ [inside] + dCTP [inside]

Names: TRANS-RXNAVI-27988.ce.brachyexp.DCTP_DCTP

Source identifiers: ModelSEED rxn29860
MetaNetX MNXR179045
